Regulon: TreR regulon
Organism: Lactobacillus casei ATCC 334
Source: RegPrecise 3
Regulator type: Transcription factor
Regulation mode: repressor
Size: 3 genes in 1 operons
Method: comparative genomics reconstruction; positions are relative to the first gene's start codon
Biological process: Trehalose utilization
Effector: Trehalose-6-phosphate
Regulator family: GntR/Others
Regulator locus tag: LSEI_0629
Regulog: TreR - Lactobacillaceae

Regulated operons:
- treR-treA-treP. Site: ATACCTGTACGTACAGGTAA at -61 (score 5.2). Genes: treR (LSEI_0629): Trehalose utilization transcriptional repressor TreR, GntR family; treA (LSEI_0630): Trehalose-6-phosphate hydrolase (EC 3.2.1.93); treP (LSEI_0631): Trehalose-specific PTS system, EIIABC component (EC 2.7.1.69).
